MNXR183079: reaction in the MetaNetX namespace

Reaction: D-galactose + LacCer = McOse3Cer + H2O
Not balanced or not checked.
Compounds:
- D-galactose (MNXM1108176; chebi:4139), C6H12O6, charge 0, SMILES OC[C@H]1OC(O)[C@H](O)[C@@H](O)[C@H]1O
- LacCer (MNXM732114; seedM:cpd00947), C31H56NO13*, charge 0, SMILES [*]C(=O)N[C@@H](CO[C@@H]1O[C@H](CO)[C@@H](O[C@@H]2O[C@H](CO)[C@H](O)[C@H](O)[C@H]2O)[C@H](O)[C@H]1O)[C@H](O)/C=C/CCCCCCCCCCCCC
- McOse3Cer (MNXM13391; keggG:G01491)
- H2O (WATER; mnx:WATER), H2O, charge 0, SMILES [H]O[H]

The same reaction in each source database:
- ModelSEED rxn39615: H2O + McOse3Cer = Galactose + LacCer
